CYLD: innate immunity interactions
Curated in InnateDB. Organism: Homo sapiens.

CYLD interacts with SMARCE1 (physical association). chromatin immunoprecipitation assays, epithelial cell, breast carcinoma cell, PMID 16135788
CYLD physically interacts with DDX58 (physical interaction). anti tag coimmunoprecipitation, kidney cell line, PMID 18636086; coimmunoprecipitation, kidney cell line, PMID 18636086; anti tag coimmunoprecipitation, kidney cell line, PMID 18467330
CYLD physically interacts with MAVS (physical interaction). anti tag coimmunoprecipitation, kidney cell line, PMID 18636086; anti tag coimmunoprecipitation, kidney cell line, PMID 18467330
CYLD physically interacts with SMARCA2 (physical interaction). chromatin immunoprecipitation assays, epithelial cell, breast carcinoma cell, PMID 16135788
CYLD physically interacts with Sqstm1 (physical interaction). anti tag coimmunoprecipitation, kidney cell line, PMID 18382763
CYLD physically interacts with TBK1 (physical interaction). anti tag coimmunoprecipitation, kidney cell line, PMID 18636086
IKBKE interacts with CYLD (physical association). anti tag coimmunoprecipitation, epithelial cell, embryonic kidney cell line, PMID 19481526
IKBKE physically interacts with CYLD (physical interaction). anti tag coimmunoprecipitation, kidney cell line, PMID 18636086
IKBKG physically interacts with CYLD (physical interaction). anti tag coimmunoprecipitation, epithelial cell, cervical cancer cell line, PMID 15341735; two hybrid, PMID 12917689; anti tag coimmunoprecipitation, PMID 15870263; two hybrid, PMID 12917691; pull down, PMID 12917689; enzymatic study, PMID 12917691; two hybrid, PMID 21988832
IKBKG physically interacts with CYLD (physical interaction). anti tag coimmunoprecipitation, kidney cell line, PMID 12917690; anti tag coimmunoprecipitation, kidney cell line, PMID 12917689; pull down, kidney cell line, PMID 12917689
MIR362 interacts with CYLD (transcriptional regulation; MIR362 rna, CYLD rna). enzymatic study, epithelial cell, embryonic kidney cell line, PMID 25909817
Phosphorylation (phosphorylation reaction; IKBKE as enzyme, IKBKE as enzyme, CYLD as enzyme target). in-gel kinase assay, epithelial cell, embryonic kidney cell line, PMID 19481526
Phosphorylation (phosphorylation; IKBKG as enzyme, IKBKG as enzyme, IKBKG as phospho donor, CYLD as enzyme target). in-gel kinase assay, T cell, T-lymphocyte cell line, PMID 15870263
RNF31 interacts with CYLD (physical association). coimmunoprecipitation, epithelial cell, embryonic kidney cell line, PMID 24461064
SMARCA4 physically interacts with CYLD (physical interaction). chromatin immunoprecipitation assays, epithelial cell, breast carcinoma cell, PMID 16135788
TRAF2 physically interacts with CYLD (physical interaction). anti tag coimmunoprecipitation, kidney cell line, PMID 17851586; two hybrid, PMID 12917691; enzymatic study, PMID 12917691
TRAF3 physically interacts with CYLD (physical interaction). anti tag coimmunoprecipitation, kidney cell line, PMID 18467330
TRAF6 physically interacts with CYLD (physical interaction). coimmunoprecipitation, kidney cell line, PMID 18382763; anti tag coimmunoprecipitation, kidney cell line, PMID 18382763; enzymatic study, PMID 12917691; enzymatic study, PMID 20622874
TRPA1 physically interacts with CYLD (physical interaction). anti tag coimmunoprecipitation, kidney cell line, PMID 16500080; coimmunoprecipitation, T cell, T-lymphocyte cell line, PMID 16500080